Pathway: lipoprotein biosynthesis (diacylglyceryl transfer)
Organism: Borreliella afzelii (strain PKo) (Borrelia afzelii)

Class: Protein modification

Member: Phosphatidylglycerol--prolipoprotein diacylglyceryl transferase, gene lgt (BAPKO_0369), UniProt Q0SNF2, EC 2.5.1.145
  L-cysteinyl-[prolipoprotein] + a 1,2-diacyl-sn-glycero-3-phospho-(1'-sn-glycerol) = an S-1,2-diacyl-sn-glyceryl-L-cysteinyl-[prolipoprotein] + sn-glycerol 1-phosphate + H(+) [RHEA:56712]
  Location: Cell inner membrane; Multi-pass membrane protein
  Evidence for the pathway: by sequence model
